Kinetic measurements of one enzymatic reaction
Mycobacterium tuberculosis: Acyltransferases (EC 2.3.1), mbtK (P9WK15). Source: A genetic locus required for iron acquisition in Mycobacterium tuberculosis (PMID 16461464).
  forward direction; recombinant; pH 8, 30 °C; concentration(unknown compound) 2e-05 M, Km(Dodecanoyl-[acyl-carrier protein]) 7.2e-07 M, concentration(Z-Lys-OMe) 0.001 M

Reaction: Dodecanoyl-[acyl-carrier protein] + Z-Lys-OMe <-> Holo-[acyl-carrier protein] + N6-Lauroyl Z-Lys-OMe (SABIO-RK)